BioModels MODEL2504120001: Merkt2024 - SEIR based model of SARS-CoV-2 variant spread and cross-immunity in Ethiopia (part 5 of 6)

Publication: doi:10.1038/s41467-024-47556-2

Spanning August 2020 to July 2022, this model reconstructs SARS-CoV-2 infection and reinfection dynamics across multiple variants — mainly wildtype, Alpha, Delta, and Omicron BA.4/5. It describes how each variant spread through the population, incorporating cross-immunity between variants. The model is calibrated using seroprevalence data, PCR positivity rates, and variant sequencing, providing insights into how prior infections shaped susceptibility to future waves.

712. exposure_5_v_v_7: R_5_v_v => E_5_v_v_7
   modifiers: N_sum, I_7_sum
   rate = (1 - seas_frac + seas_frac * exp(sin(2 * pi * time / 365 + seas_shift)) / exp(1)) * (1 - s0 * s^5) * beta_7 * beta_6 * beta_5 * beta_2 * beta * I_7_sum / N_sum * R_5_v_v
713. incubation_5: E_5 => I_5
   rate = 1 / kappa_inv * E_5
714. incubation_5_5: E_5_5 => I_5_5
   rate = 1 / kappa_inv * E_5_5
715. incubation_5_5_6: E_5_5_6 => I_5_5_6
   rate = 1 / kappa_inv * E_5_5_6
716. incubation_5_5_6_7: E_5_5_6_7 => I_5_5_6_7
   rate = 1 / kappa_inv * E_5_5_6_7
717. incubation_5_5_7: E_5_5_7 => I_5_5_7
   rate = 1 / kappa_inv * E_5_5_7
718. incubation_5_5_7_7: E_5_5_7_7 => I_5_5_7_7
   rate = 1 / kappa_inv * E_5_5_7_7
719. incubation_5_5_v_7: E_5_5_v_7 => I_5_5_v_7
   rate = 1 / kappa_inv * E_5_5_v_7
720. incubation_5_6: E_5_6 => I_5_6
   rate = 1 / kappa_inv * E_5_6
721. incubation_5_6_6: E_5_6_6 => I_5_6_6
   rate = 1 / kappa_inv * E_5_6_6
722. incubation_5_6_7: E_5_6_7 => I_5_6_7
   rate = 1 / kappa_inv * E_5_6_7
723. incubation_5_6_v_7: E_5_6_v_7 => I_5_6_v_7
   rate = 1 / kappa_inv * E_5_6_v_7
724. incubation_5_7: E_5_7 => I_5_7
   rate = 1 / kappa_inv * E_5_7
725. incubation_5_7_6: E_5_7_6 => I_5_7_6
   rate = 1 / kappa_inv * E_5_7_6
726. incubation_5_7_7: E_5_7_7 => I_5_7_7
   rate = 1 / kappa_inv * E_5_7_7
727. incubation_5_7_v_7: E_5_7_v_7 => I_5_7_v_7
   rate = 1 / kappa_inv * E_5_7_v_7
728. incubation_5_v_6: E_5_v_6 => I_5_v_6
   rate = 1 / kappa_inv * E_5_v_6
729. incubation_5_v_6_7: E_5_v_6_7 => I_5_v_6_7
   rate = 1 / kappa_inv * E_5_v_6_7
730. incubation_5_v_7: E_5_v_7 => I_5_v_7
   rate = 1 / kappa_inv * E_5_v_7
731. incubation_5_v_7_7: E_5_v_7_7 => I_5_v_7_7
   rate = 1 / kappa_inv * E_5_v_7_7
732. incubation_5_v_v_7: E_5_v_v_7 => I_5_v_v_7
   rate = 1 / kappa_inv * E_5_v_v_7
733. recover_5: I_5 => R_5
   rate = 1 / gamma_inv * I_5
734. recover_5_5: I_5_5 => R_5_5
   rate = 1 / gamma_inv * I_5_5
735. recover_5_5_6: I_5_5_6 => R_5_5_6
   rate = 1 / gamma_inv * I_5_5_6
736. recover_5_5_6_7: I_5_5_6_7 => R_5_5_6_7
   rate = 1 / gamma_inv * I_5_5_6_7
737. recover_5_5_7: I_5_5_7 => R_5_5_7
   rate = 1 / gamma_inv * I_5_5_7
738. recover_5_5_7_7: I_5_5_7_7 => R_5_5_7_7
   rate = 1 / gamma_inv * I_5_5_7_7
739. recover_5_5_v_7: I_5_5_v_7 => R_5_5_v_7
   rate = 1 / gamma_inv * I_5_5_v_7
740. recover_5_6: I_5_6 => R_5_6
   rate = 1 / gamma_inv * I_5_6
741. recover_5_6_6: I_5_6_6 => R_5_6_6
   rate = 1 / gamma_inv * I_5_6_6
742. recover_5_6_7: I_5_6_7 => R_5_6_7
   rate = 1 / gamma_inv * I_5_6_7
743. recover_5_6_v_7: I_5_6_v_7 => R_5_6_v_7
   rate = 1 / gamma_inv * I_5_6_v_7
744. recover_5_7: I_5_7 => R_5_7
   rate = 1 / gamma_inv * I_5_7
745. recover_5_7_6: I_5_7_6 => R_5_7_6
   rate = 1 / gamma_inv * I_5_7_6
746. recover_5_7_7: I_5_7_7 => R_5_7_7
   rate = 1 / gamma_inv * I_5_7_7
747. recover_5_7_v_7: I_5_7_v_7 => R_5_7_v_7
   rate = 1 / gamma_inv * I_5_7_v_7
748. recover_5_v_6: I_5_v_6 => R_5_v_6
   rate = 1 / gamma_inv * I_5_v_6
749. recover_5_v_6_7: I_5_v_6_7 => R_5_v_6_7
   rate = 1 / gamma_inv * I_5_v_6_7
750. recover_5_v_7: I_5_v_7 => R_5_v_7
   rate = 1 / gamma_inv * I_5_v_7
751. recover_5_v_7_7: I_5_v_7_7 => R_5_v_7_7
   rate = 1 / gamma_inv * I_5_v_7_7
752. recover_5_v_v_7: I_5_v_v_7 => R_5_v_v_7
   rate = 1 / gamma_inv * I_5_v_v_7
753. vaccination_R_6: R_6 => R_6_v
   rate = vacc1 * R_6
754. vaccination_R_6_6: R_6_6 => R_6_6_v
   rate = vacc1 * R_6_6
755. vaccination_R_6_7: R_6_7 => R_6_7_v
   rate = vacc1 * R_6_7
756. vaccination_R_6_v: R_6_v => R_6_v_v
   rate = vacc2 * R_6_v
757. exposure_6: Sus => E_6
   modifiers: N_sum, I_6_sum
   rate = (1 - seas_frac + seas_frac * exp(sin(2 * pi * time / 365 + seas_shift)) / exp(1)) * beta_6 * beta_5 * beta_2 * beta * I_6_sum / N_sum * Sus
758. exposure_6_6: R_6 => E_6_6
   modifiers: N_sum, I_6_sum
   rate = (1 - seas_frac + seas_frac * exp(sin(2 * pi * time / 365 + seas_shift)) / exp(1)) * (1 - s0 * s^0) * beta_6 * beta_5 * beta_2 * beta * I_6_sum / N_sum * R_6
759. exposure_6_7: R_6 => E_6_7
   modifiers: N_sum, I_7_sum
   rate = (1 - seas_frac + seas_frac * exp(sin(2 * pi * time / 365 + seas_shift)) / exp(1)) * (1 - s0 * s^2) * beta_7 * beta_6 * beta_5 * beta_2 * beta * I_7_sum / N_sum * R_6
760. exposure_6_v_6: R_6_v => E_6_v_6
   modifiers: N_sum, I_6_sum
   rate = (1 - seas_frac + seas_frac * exp(sin(2 * pi * time / 365 + seas_shift)) / exp(1)) * (1 - s0 * s^0) * beta_6 * beta_5 * beta_2 * beta * I_6_sum / N_sum * R_6_v
761. exposure_6_v_7: R_6_v => E_6_v_7
   modifiers: N_sum, I_7_sum
   rate = (1 - seas_frac + seas_frac * exp(sin(2 * pi * time / 365 + seas_shift)) / exp(1)) * (1 - s0 * s^2) * beta_7 * beta_6 * beta_5 * beta_2 * beta * I_7_sum / N_sum * R_6_v
762. exposure_6_v_v_7: R_6_v_v => E_6_v_v_7
   modifiers: N_sum, I_7_sum
   rate = (1 - seas_frac + seas_frac * exp(sin(2 * pi * time / 365 + seas_shift)) / exp(1)) * (1 - s0 * s^2) * beta_7 * beta_6 * beta_5 * beta_2 * beta * I_7_sum / N_sum * R_6_v_v
763. incubation_6: E_6 => I_6
   rate = 1 / kappa_inv * E_6
764. incubation_6_6: E_6_6 => I_6_6
   rate = 1 / kappa_inv * E_6_6
765. incubation_6_7: E_6_7 => I_6_7
   rate = 1 / kappa_inv * E_6_7
766. incubation_6_v_6: E_6_v_6 => I_6_v_6
   rate = 1 / kappa_inv * E_6_v_6
767. incubation_6_v_7: E_6_v_7 => I_6_v_7
   rate = 1 / kappa_inv * E_6_v_7
768. incubation_6_v_v_7: E_6_v_v_7 => I_6_v_v_7
   rate = 1 / kappa_inv * E_6_v_v_7
769. recover_6: I_6 => R_6
   rate = 1 / gamma_inv * I_6
770. recover_6_6: I_6_6 => R_6_6
   rate = 1 / gamma_inv * I_6_6
771. recover_6_7: I_6_7 => R_6_7
   rate = 1 / gamma_inv * I_6_7
772. recover_6_v_6: I_6_v_6 => R_6_v_6
   rate = 1 / gamma_inv * I_6_v_6
773. recover_6_v_7: I_6_v_7 => R_6_v_7
   rate = 1 / gamma_inv * I_6_v_7
774. recover_6_v_v_7: I_6_v_v_7 => R_6_v_v_7
   rate = 1 / gamma_inv * I_6_v_v_7
775. vaccination_R_7: R_7 => R_7_v
   rate = vacc1 * R_7
776. vaccination_R_7_6: R_7_6 => R_7_6_v
   rate = vacc1 * R_7_6
777. vaccination_R_7_7: R_7_7 => R_7_7_v
   rate = vacc1 * R_7_7
778. vaccination_R_7_v: R_7_v => R_7_v_v
   rate = vacc2 * R_7_v
779. exposure_7: Sus => E_7
   modifiers: N_sum, I_7_sum
   rate = (1 - seas_frac + seas_frac * exp(sin(2 * pi * time / 365 + seas_shift)) / exp(1)) * beta_7 * beta_6 * beta_5 * beta_2 * beta * I_7_sum / N_sum * Sus
780. exposure_7_6: R_7 => E_7_6
   modifiers: N_sum, I_6_sum
   rate = (1 - seas_frac + seas_frac * exp(sin(2 * pi * time / 365 + seas_shift)) / exp(1)) * (1 - s0 * s^2) * beta_6 * beta_5 * beta_2 * beta * I_6_sum / N_sum * R_7
781. exposure_7_7: R_7 => E_7_7
   modifiers: N_sum, I_7_sum
   rate = (1 - seas_frac + seas_frac * exp(sin(2 * pi * time / 365 + seas_shift)) / exp(1)) * (1 - s0 * s^0) * beta_7 * beta_6 * beta_5 * beta_2 * beta * I_7_sum / N_sum * R_7
782. exposure_7_v_6: R_7_v => E_7_v_6
   modifiers: N_sum, I_6_sum
   rate = (1 - seas_frac + seas_frac * exp(sin(2 * pi * time / 365 + seas_shift)) / exp(1)) * (1 - s0 * s^2) * beta_6 * beta_5 * beta_2 * beta * I_6_sum / N_sum * R_7_v
783. exposure_7_v_7: R_7_v => E_7_v_7
   modifiers: N_sum, I_7_sum
   rate = (1 - seas_frac + seas_frac * exp(sin(2 * pi * time / 365 + seas_shift)) / exp(1)) * (1 - s0 * s^0) * beta_7 * beta_6 * beta_5 * beta_2 * beta * I_7_sum / N_sum * R_7_v
784. exposure_7_v_v_7: R_7_v_v => E_7_v_v_7
   modifiers: N_sum, I_7_sum
   rate = (1 - seas_frac + seas_frac * exp(sin(2 * pi * time / 365 + seas_shift)) / exp(1)) * (1 - s0 * s^0) * beta_7 * beta_6 * beta_5 * beta_2 * beta * I_7_sum / N_sum * R_7_v_v
785. incubation_7: E_7 => I_7
   rate = 1 / kappa_inv * E_7
786. incubation_7_6: E_7_6 => I_7_6
   rate = 1 / kappa_inv * E_7_6
787. incubation_7_7: E_7_7 => I_7_7
   rate = 1 / kappa_inv * E_7_7
788. incubation_7_v_6: E_7_v_6 => I_7_v_6
   rate = 1 / kappa_inv * E_7_v_6
789. incubation_7_v_7: E_7_v_7 => I_7_v_7
   rate = 1 / kappa_inv * E_7_v_7
790. incubation_7_v_v_7: E_7_v_v_7 => I_7_v_v_7
   rate = 1 / kappa_inv * E_7_v_v_7
791. recover_7: I_7 => R_7
   rate = 1 / gamma_inv * I_7
792. recover_7_6: I_7_6 => R_7_6
   rate = 1 / gamma_inv * I_7_6
793. recover_7_7: I_7_7 => R_7_7
   rate = 1 / gamma_inv * I_7_7
794. recover_7_v_6: I_7_v_6 => R_7_v_6
   rate = 1 / gamma_inv * I_7_v_6
795. recover_7_v_7: I_7_v_7 => R_7_v_7
   rate = 1 / gamma_inv * I_7_v_7
796. recover_7_v_v_7: I_7_v_v_7 => R_7_v_v_7
   rate = 1 / gamma_inv * I_7_v_v_7
797. vaccination_R_v: R_v => R_v_v
   rate = vacc2 * R_v
798. vaccination_R_v_0: R_v_0 => R_v_0_v
   rate = vacc2 * R_v_0
799. vaccination_R_v_1: R_v_1 => R_v_1_v
   rate = vacc2 * R_v_1
800. vaccination_R_v_2: R_v_2 => R_v_2_v
   rate = vacc2 * R_v_2
801. vaccination_R_v_3: R_v_3 => R_v_3_v
   rate = vacc2 * R_v_3
802. vaccination_R_v_4: R_v_4 => R_v_4_v
   rate = vacc2 * R_v_4
803. vaccination_R_v_5: R_v_5 => R_v_5_v
   rate = vacc2 * R_v_5
804. vaccination_R_v_6: R_v_6 => R_v_6_v
   rate = vacc2 * R_v_6
805. vaccination_R_v_7: R_v_7 => R_v_7_v
   rate = vacc2 * R_v_7
806. vaccination_R_v_v: R_v_v => R_v_v_v
   rate = vacc3 * R_v_v
807. exposure_v_0: R_v => E_v_0
   modifiers: N_sum, I_0_sum
   rate = (1 - seas_frac + seas_frac * exp(sin(2 * pi * time / 365 + seas_shift)) / exp(1)) * (1 - s0 * s^0) * beta_0 * beta * I_0_sum / N_sum * R_v
808. exposure_v_0_6: R_v_0 => E_v_0_6
   modifiers: N_sum, I_6_sum
   rate = (1 - seas_frac + seas_frac * exp(sin(2 * pi * time / 365 + seas_shift)) / exp(1)) * (1 - s0 * s^3) * beta_6 * beta_5 * beta_2 * beta * I_6_sum / N_sum * R_v_0
809. exposure_v_0_6_7: R_v_0_6 => E_v_0_6_7
   modifiers: N_sum, I_7_sum
   rate = (1 - seas_frac + seas_frac * exp(sin(2 * pi * time / 365 + seas_shift)) / exp(1)) * (1 - s0 * s^2) * beta_7 * beta_6 * beta_5 * beta_2 * beta * I_7_sum / N_sum * R_v_0_6
810. exposure_v_0_7: R_v_0 => E_v_0_7
   modifiers: N_sum, I_7_sum
   rate = (1 - seas_frac + seas_frac * exp(sin(2 * pi * time / 365 + seas_shift)) / exp(1)) * (1 - s0 * s^5) * beta_7 * beta_6 * beta_5 * beta_2 * beta * I_7_sum / N_sum * R_v_0
811. exposure_v_0_7_7: R_v_0_7 => E_v_0_7_7
   modifiers: N_sum, I_7_sum
   rate = (1 - seas_frac + seas_frac * exp(sin(2 * pi * time / 365 + seas_shift)) / exp(1)) * (1 - s0 * s^0) * beta_7 * beta_6 * beta_5 * beta_2 * beta * I_7_sum / N_sum * R_v_0_7
812. exposure_v_0_v_7: R_v_0_v => E_v_0_v_7
   modifiers: N_sum, I_7_sum
   rate = (1 - seas_frac + seas_frac * exp(sin(2 * pi * time / 365 + seas_shift)) / exp(1)) * (1 - s0 * s^5) * beta_7 * beta_6 * beta_5 * beta_2 * beta * I_7_sum / N_sum * R_v_0_v
813. exposure_v_1: R_v => E_v_1
   modifiers: N_sum, I_1_sum
   rate = (1 - seas_frac + seas_frac * exp(sin(2 * pi * time / 365 + seas_shift)) / exp(1)) * (1 - s0 * s^1) * beta_1 * beta * I_1_sum / N_sum * R_v
814. exposure_v_1_6: R_v_1 => E_v_1_6
   modifiers: N_sum, I_6_sum
   rate = (1 - seas_frac + seas_frac * exp(sin(2 * pi * time / 365 + seas_shift)) / exp(1)) * (1 - s0 * s^4) * beta_6 * beta_5 * beta_2 * beta * I_6_sum / N_sum * R_v_1
815. exposure_v_1_6_7: R_v_1_6 => E_v_1_6_7
   modifiers: N_sum, I_7_sum
   rate = (1 - seas_frac + seas_frac * exp(sin(2 * pi * time / 365 + seas_shift)) / exp(1)) * (1 - s0 * s^3) * beta_7 * beta_6 * beta_5 * beta_2 * beta * I_7_sum / N_sum * R_v_1_6
816. exposure_v_1_7: R_v_1 => E_v_1_7
   modifiers: N_sum, I_7_sum
   rate = (1 - seas_frac + seas_frac * exp(sin(2 * pi * time / 365 + seas_shift)) / exp(1)) * (1 - s0 * s^6) * beta_7 * beta_6 * beta_5 * beta_2 * beta * I_7_sum / N_sum * R_v_1
817. exposure_v_1_7_7: R_v_1_7 => E_v_1_7_7
   modifiers: N_sum, I_7_sum
   rate = (1 - seas_frac + seas_frac * exp(sin(2 * pi * time / 365 + seas_shift)) / exp(1)) * (1 - s0 * s^1) * beta_7 * beta_6 * beta_5 * beta_2 * beta * I_7_sum / N_sum * R_v_1_7
818. exposure_v_1_v_7: R_v_1_v => E_v_1_v_7
   modifiers: N_sum, I_7_sum
   rate = (1 - seas_frac + seas_frac * exp(sin(2 * pi * time / 365 + seas_shift)) / exp(1)) * (1 - s0 * s^6) * beta_7 * beta_6 * beta_5 * beta_2 * beta * I_7_sum / N_sum * R_v_1_v
819. exposure_v_2: R_v => E_v_2
   modifiers: N_sum, I_2_sum
   rate = (1 - seas_frac + seas_frac * exp(sin(2 * pi * time / 365 + seas_shift)) / exp(1)) * (1 - s0 * s^2) * beta_2 * beta * I_2_sum / N_sum * R_v
820. exposure_v_2_6: R_v_2 => E_v_2_6
   modifiers: N_sum, I_6_sum
   rate = (1 - seas_frac + seas_frac * exp(sin(2 * pi * time / 365 + seas_shift)) / exp(1)) * (1 - s0 * s^1) * beta_6 * beta_5 * beta_2 * beta * I_6_sum / N_sum * R_v_2
821. exposure_v_2_6_7: R_v_2_6 => E_v_2_6_7
   modifiers: N_sum, I_7_sum
   rate = (1 - seas_frac + seas_frac * exp(sin(2 * pi * time / 365 + seas_shift)) / exp(1)) * (1 - s0 * s^2) * beta_7 * beta_6 * beta_5 * beta_2 * beta * I_7_sum / N_sum * R_v_2_6
822. exposure_v_2_7: R_v_2 => E_v_2_7
   modifiers: N_sum, I_7_sum
   rate = (1 - seas_frac + seas_frac * exp(sin(2 * pi * time / 365 + seas_shift)) / exp(1)) * (1 - s0 * s^3) * beta_7 * beta_6 * beta_5 * beta_2 * beta * I_7_sum / N_sum * R_v_2
823. exposure_v_2_7_7: R_v_2_7 => E_v_2_7_7
   modifiers: N_sum, I_7_sum
   rate = (1 - seas_frac + seas_frac * exp(sin(2 * pi * time / 365 + seas_shift)) / exp(1)) * (1 - s0 * s^0) * beta_7 * beta_6 * beta_5 * beta_2 * beta * I_7_sum / N_sum * R_v_2_7
824. exposure_v_2_v_7: R_v_2_v => E_v_2_v_7
   modifiers: N_sum, I_7_sum
   rate = (1 - seas_frac + seas_frac * exp(sin(2 * pi * time / 365 + seas_shift)) / exp(1)) * (1 - s0 * s^3) * beta_7 * beta_6 * beta_5 * beta_2 * beta * I_7_sum / N_sum * R_v_2_v
825. exposure_v_3: R_v => E_v_3
   modifiers: N_sum, I_3_sum
   rate = (1 - seas_frac + seas_frac * exp(sin(2 * pi * time / 365 + seas_shift)) / exp(1)) * (1 - s0 * s^3) * beta_3 * beta * I_3_sum / N_sum * R_v
826. exposure_v_3_6: R_v_3 => E_v_3_6
   modifiers: N_sum, I_6_sum
   rate = (1 - seas_frac + seas_frac * exp(sin(2 * pi * time / 365 + seas_shift)) / exp(1)) * (1 - s0 * s^4) * beta_6 * beta_5 * beta_2 * beta * I_6_sum / N_sum * R_v_3
827. exposure_v_3_6_7: R_v_3_6 => E_v_3_6_7
   modifiers: N_sum, I_7_sum
   rate = (1 - seas_frac + seas_frac * exp(sin(2 * pi * time / 365 + seas_shift)) / exp(1)) * (1 - s0 * s^2) * beta_7 * beta_6 * beta_5 * beta_2 * beta * I_7_sum / N_sum * R_v_3_6
828. exposure_v_3_7: R_v_3 => E_v_3_7
   modifiers: N_sum, I_7_sum
   rate = (1 - seas_frac + seas_frac * exp(sin(2 * pi * time / 365 + seas_shift)) / exp(1)) * (1 - s0 * s^4) * beta_7 * beta_6 * beta_5 * beta_2 * beta * I_7_sum / N_sum * R_v_3
829. exposure_v_3_7_7: R_v_3_7 => E_v_3_7_7
   modifiers: N_sum, I_7_sum
   rate = (1 - seas_frac + seas_frac * exp(sin(2 * pi * time / 365 + seas_shift)) / exp(1)) * (1 - s0 * s^1) * beta_7 * beta_6 * beta_5 * beta_2 * beta * I_7_sum / N_sum * R_v_3_7
830. exposure_v_3_v_7: R_v_3_v => E_v_3_v_7
   modifiers: N_sum, I_7_sum
   rate = (1 - seas_frac + seas_frac * exp(sin(2 * pi * time / 365 + seas_shift)) / exp(1)) * (1 - s0 * s^4) * beta_7 * beta_6 * beta_5 * beta_2 * beta * I_7_sum / N_sum * R_v_3_v
831. exposure_v_4: R_v => E_v_4
   modifiers: N_sum, I_4_sum
   rate = (1 - seas_frac + seas_frac * exp(sin(2 * pi * time / 365 + seas_shift)) / exp(1)) * (1 - s0 * s^1) * beta_4 * beta_2 * beta * I_4_sum / N_sum * R_v
832. exposure_v_4_6: R_v_4 => E_v_4_6
   modifiers: N_sum, I_6_sum
   rate = (1 - seas_frac + seas_frac * exp(sin(2 * pi * time / 365 + seas_shift)) / exp(1)) * (1 - s0 * s^4) * beta_6 * beta_5 * beta_2 * beta * I_6_sum / N_sum * R_v_4
833. exposure_v_4_6_7: R_v_4_6 => E_v_4_6_7
   modifiers: N_sum, I_7_sum
   rate = (1 - seas_frac + seas_frac * exp(sin(2 * pi * time / 365 + seas_shift)) / exp(1)) * (1 - s0 * s^3) * beta_7 * beta_6 * beta_5 * beta_2 * beta * I_7_sum / N_sum * R_v_4_6
834. exposure_v_4_7: R_v_4 => E_v_4_7
   modifiers: N_sum, I_7_sum
   rate = (1 - seas_frac + seas_frac * exp(sin(2 * pi * time / 365 + seas_shift)) / exp(1)) * (1 - s0 * s^6) * beta_7 * beta_6 * beta_5 * beta_2 * beta * I_7_sum / N_sum * R_v_4
835. exposure_v_4_7_7: R_v_4_7 => E_v_4_7_7
   modifiers: N_sum, I_7_sum
   rate = (1 - seas_frac + seas_frac * exp(sin(2 * pi * time / 365 + seas_shift)) / exp(1)) * (1 - s0 * s^1) * beta_7 * beta_6 * beta_5 * beta_2 * beta * I_7_sum / N_sum * R_v_4_7
836. exposure_v_4_v_7: R_v_4_v => E_v_4_v_7
   modifiers: N_sum, I_7_sum
   rate = (1 - seas_frac + seas_frac * exp(sin(2 * pi * time / 365 + seas_shift)) / exp(1)) * (1 - s0 * s^6) * beta_7 * beta_6 * beta_5 * beta_2 * beta * I_7_sum / N_sum * R_v_4_v
837. exposure_v_5: R_v => E_v_5
   modifiers: N_sum, I_5_sum
   rate = (1 - seas_frac + seas_frac * exp(sin(2 * pi * time / 365 + seas_shift)) / exp(1)) * (1 - s0 * s^2) * beta_5 * beta_2 * beta * I_5_sum / N_sum * R_v
838. exposure_v_5_6: R_v_5 => E_v_5_6
   modifiers: N_sum, I_6_sum
   rate = (1 - seas_frac + seas_frac * exp(sin(2 * pi * time / 365 + seas_shift)) / exp(1)) * (1 - s0 * s^5) * beta_6 * beta_5 * beta_2 * beta * I_6_sum / N_sum * R_v_5
839. exposure_v_5_6_7: R_v_5_6 => E_v_5_6_7
   modifiers: N_sum, I_7_sum
   rate = (1 - seas_frac + seas_frac * exp(sin(2 * pi * time / 365 + seas_shift)) / exp(1)) * (1 - s0 * s^2) * beta_7 * beta_6 * beta_5 * beta_2 * beta * I_7_sum / N_sum * R_v_5_6
840. exposure_v_5_7: R_v_5 => E_v_5_7
   modifiers: N_sum, I_7_sum
   rate = (1 - seas_frac + seas_frac * exp(sin(2 * pi * time / 365 + seas_shift)) / exp(1)) * (1 - s0 * s^5) * beta_7 * beta_6 * beta_5 * beta_2 * beta * I_7_sum / N_sum * R_v_5
841. exposure_v_5_7_7: R_v_5_7 => E_v_5_7_7
   modifiers: N_sum, I_7_sum
   rate = (1 - seas_frac + seas_frac * exp(sin(2 * pi * time / 365 + seas_shift)) / exp(1)) * (1 - s0 * s^1) * beta_7 * beta_6 * beta_5 * beta_2 * beta * I_7_sum / N_sum * R_v_5_7
842. exposure_v_5_v_7: R_v_5_v => E_v_5_v_7
   modifiers: N_sum, I_7_sum
   rate = (1 - seas_frac + seas_frac * exp(sin(2 * pi * time / 365 + seas_shift)) / exp(1)) * (1 - s0 * s^5) * beta_7 * beta_6 * beta_5 * beta_2 * beta * I_7_sum / N_sum * R_v_5_v
843. exposure_v_6: R_v => E_v_6
   modifiers: N_sum, I_6_sum
   rate = (1 - seas_frac + seas_frac * exp(sin(2 * pi * time / 365 + seas_shift)) / exp(1)) * (1 - s0 * s^3) * beta_6 * beta_5 * beta_2 * beta * I_6_sum / N_sum * R_v
844. exposure_v_6_6: R_v_6 => E_v_6_6
   modifiers: N_sum, I_6_sum
   rate = (1 - seas_frac + seas_frac * exp(sin(2 * pi * time / 365 + seas_shift)) / exp(1)) * (1 - s0 * s^0) * beta_6 * beta_5 * beta_2 * beta * I_6_sum / N_sum * R_v_6
845. exposure_v_6_7: R_v_6 => E_v_6_7
   modifiers: N_sum, I_7_sum
   rate = (1 - seas_frac + seas_frac * exp(sin(2 * pi * time / 365 + seas_shift)) / exp(1)) * (1 - s0 * s^2) * beta_7 * beta_6 * beta_5 * beta_2 * beta * I_7_sum / N_sum * R_v_6
846. exposure_v_6_v_7: R_v_6_v => E_v_6_v_7
   modifiers: N_sum, I_7_sum
   rate = (1 - seas_frac + seas_frac * exp(sin(2 * pi * time / 365 + seas_shift)) / exp(1)) * (1 - s0 * s^2) * beta_7 * beta_6 * beta_5 * beta_2 * beta * I_7_sum / N_sum * R_v_6_v
847. exposure_v_7: R_v => E_v_7
   modifiers: N_sum, I_7_sum
   rate = (1 - seas_frac + seas_frac * exp(sin(2 * pi * time / 365 + seas_shift)) / exp(1)) * (1 - s0 * s^5) * beta_7 * beta_6 * beta_5 * beta_2 * beta * I_7_sum / N_sum * R_v
848. exposure_v_7_6: R_v_7 => E_v_7_6
   modifiers: N_sum, I_6_sum
   rate = (1 - seas_frac + seas_frac * exp(sin(2 * pi * time / 365 + seas_shift)) / exp(1)) * (1 - s0 * s^2) * beta_6 * beta_5 * beta_2 * beta * I_6_sum / N_sum * R_v_7
849. exposure_v_7_7: R_v_7 => E_v_7_7
   modifiers: N_sum, I_7_sum
   rate = (1 - seas_frac + seas_frac * exp(sin(2 * pi * time / 365 + seas_shift)) / exp(1)) * (1 - s0 * s^0) * beta_7 * beta_6 * beta_5 * beta_2 * beta * I_7_sum / N_sum * R_v_7
850. exposure_v_7_v_7: R_v_7_v => E_v_7_v_7
   modifiers: N_sum, I_7_sum
   rate = (1 - seas_frac + seas_frac * exp(sin(2 * pi * time / 365 + seas_shift)) / exp(1)) * (1 - s0 * s^0) * beta_7 * beta_6 * beta_5 * beta_2 * beta * I_7_sum / N_sum * R_v_7_v
851. exposure_v_v_6: R_v_v => E_v_v_6
   modifiers: N_sum, I_6_sum
   rate = (1 - seas_frac + seas_frac * exp(sin(2 * pi * time / 365 + seas_shift)) / exp(1)) * (1 - s0 * s^3) * beta_6 * beta_5 * beta_2 * beta * I_6_sum / N_sum * R_v_v
852. exposure_v_v_6_7: R_v_v_6 => E_v_v_6_7
   modifiers: N_sum, I_7_sum
   rate = (1 - seas_frac + seas_frac * exp(sin(2 * pi * time / 365 + seas_shift)) / exp(1)) * (1 - s0 * s^2) * beta_7 * beta_6 * beta_5 * beta_2 * beta * I_7_sum / N_sum * R_v_v_6
853. exposure_v_v_7: R_v_v => E_v_v_7
   modifiers: N_sum, I_7_sum
   rate = (1 - seas_frac + seas_frac * exp(sin(2 * pi * time / 365 + seas_shift)) / exp(1)) * (1 - s0 * s^5) * beta_7 * beta_6 * beta_5 * beta_2 * beta * I_7_sum / N_sum * R_v_v
854. exposure_v_v_7_7: R_v_v_7 => E_v_v_7_7
   modifiers: N_sum, I_7_sum
   rate = (1 - seas_frac + seas_frac * exp(sin(2 * pi * time / 365 + seas_shift)) / exp(1)) * (1 - s0 * s^0) * beta_7 * beta_6 * beta_5 * beta_2 * beta * I_7_sum / N_sum * R_v_v_7
855. exposure_v_v_v_7: R_v_v_v => E_v_v_v_7
   modifiers: N_sum, I_7_sum
   rate = (1 - seas_frac + seas_frac * exp(sin(2 * pi * time / 365 + seas_shift)) / exp(1)) * (1 - s0 * s^5) * beta_7 * beta_6 * beta_5 * beta_2 * beta * I_7_sum / N_sum * R_v_v_v
856. incubation_v_0: E_v_0 => I_v_0
   rate = 1 / kappa_inv * E_v_0
857. incubation_v_0_6: E_v_0_6 => I_v_0_6
   rate = 1 / kappa_inv * E_v_0_6
858. incubation_v_0_6_7: E_v_0_6_7 => I_v_0_6_7
   rate = 1 / kappa_inv * E_v_0_6_7
859. incubation_v_0_7: E_v_0_7 => I_v_0_7
   rate = 1 / kappa_inv * E_v_0_7
860. incubation_v_0_7_7: E_v_0_7_7 => I_v_0_7_7
   rate = 1 / kappa_inv * E_v_0_7_7
861. incubation_v_0_v_7: E_v_0_v_7 => I_v_0_v_7
   rate = 1 / kappa_inv * E_v_0_v_7
862. incubation_v_1: E_v_1 => I_v_1
   rate = 1 / kappa_inv * E_v_1
863. incubation_v_1_6: E_v_1_6 => I_v_1_6
   rate = 1 / kappa_inv * E_v_1_6
864. incubation_v_1_6_7: E_v_1_6_7 => I_v_1_6_7
   rate = 1 / kappa_inv * E_v_1_6_7
865. incubation_v_1_7: E_v_1_7 => I_v_1_7
   rate = 1 / kappa_inv * E_v_1_7
866. incubation_v_1_7_7: E_v_1_7_7 => I_v_1_7_7
   rate = 1 / kappa_inv * E_v_1_7_7
867. incubation_v_1_v_7: E_v_1_v_7 => I_v_1_v_7
   rate = 1 / kappa_inv * E_v_1_v_7
868. incubation_v_2: E_v_2 => I_v_2
   rate = 1 / kappa_inv * E_v_2
869. incubation_v_2_6: E_v_2_6 => I_v_2_6
   rate = 1 / kappa_inv * E_v_2_6
870. incubation_v_2_6_7: E_v_2_6_7 => I_v_2_6_7
   rate = 1 / kappa_inv * E_v_2_6_7
871. incubation_v_2_7: E_v_2_7 => I_v_2_7
   rate = 1 / kappa_inv * E_v_2_7
872. incubation_v_2_7_7: E_v_2_7_7 => I_v_2_7_7
   rate = 1 / kappa_inv * E_v_2_7_7
873. incubation_v_2_v_7: E_v_2_v_7 => I_v_2_v_7
   rate = 1 / kappa_inv * E_v_2_v_7
874. incubation_v_3: E_v_3 => I_v_3
   rate = 1 / kappa_inv * E_v_3
875. incubation_v_3_6: E_v_3_6 => I_v_3_6
   rate = 1 / kappa_inv * E_v_3_6
876. incubation_v_3_6_7: E_v_3_6_7 => I_v_3_6_7
   rate = 1 / kappa_inv * E_v_3_6_7
877. incubation_v_3_7: E_v_3_7 => I_v_3_7
   rate = 1 / kappa_inv * E_v_3_7
878. incubation_v_3_7_7: E_v_3_7_7 => I_v_3_7_7
   rate = 1 / kappa_inv * E_v_3_7_7
879. incubation_v_3_v_7: E_v_3_v_7 => I_v_3_v_7
   rate = 1 / kappa_inv * E_v_3_v_7
880. incubation_v_4: E_v_4 => I_v_4
   rate = 1 / kappa_inv * E_v_4
881. incubation_v_4_6: E_v_4_6 => I_v_4_6
   rate = 1 / kappa_inv * E_v_4_6
882. incubation_v_4_6_7: E_v_4_6_7 => I_v_4_6_7
   rate = 1 / kappa_inv * E_v_4_6_7
883. incubation_v_4_7: E_v_4_7 => I_v_4_7
   rate = 1 / kappa_inv * E_v_4_7
884. incubation_v_4_7_7: E_v_4_7_7 => I_v_4_7_7
   rate = 1 / kappa_inv * E_v_4_7_7
885. incubation_v_4_v_7: E_v_4_v_7 => I_v_4_v_7
   rate = 1 / kappa_inv * E_v_4_v_7
886. incubation_v_5: E_v_5 => I_v_5
   rate = 1 / kappa_inv * E_v_5
887. incubation_v_5_6: E_v_5_6 => I_v_5_6
   rate = 1 / kappa_inv * E_v_5_6
888. incubation_v_5_6_7: E_v_5_6_7 => I_v_5_6_7
   rate = 1 / kappa_inv * E_v_5_6_7
889. incubation_v_5_7: E_v_5_7 => I_v_5_7
   rate = 1 / kappa_inv * E_v_5_7
890. incubation_v_5_7_7: E_v_5_7_7 => I_v_5_7_7
   rate = 1 / kappa_inv * E_v_5_7_7
891. incubation_v_5_v_7: E_v_5_v_7 => I_v_5_v_7
   rate = 1 / kappa_inv * E_v_5_v_7
892. incubation_v_6: E_v_6 => I_v_6
   rate = 1 / kappa_inv * E_v_6
893. incubation_v_6_6: E_v_6_6 => I_v_6_6
   rate = 1 / kappa_inv * E_v_6_6
894. incubation_v_6_7: E_v_6_7 => I_v_6_7
   rate = 1 / kappa_inv * E_v_6_7
895. incubation_v_6_v_7: E_v_6_v_7 => I_v_6_v_7
   rate = 1 / kappa_inv * E_v_6_v_7
896. incubation_v_7: E_v_7 => I_v_7
   rate = 1 / kappa_inv * E_v_7
897. incubation_v_7_6: E_v_7_6 => I_v_7_6
   rate = 1 / kappa_inv * E_v_7_6
898. incubation_v_7_7: E_v_7_7 => I_v_7_7
   rate = 1 / kappa_inv * E_v_7_7
899. incubation_v_7_v_7: E_v_7_v_7 => I_v_7_v_7
   rate = 1 / kappa_inv * E_v_7_v_7
900. incubation_v_v_6: E_v_v_6 => I_v_v_6
   rate = 1 / kappa_inv * E_v_v_6
901. incubation_v_v_6_7: E_v_v_6_7 => I_v_v_6_7
   rate = 1 / kappa_inv * E_v_v_6_7
902. incubation_v_v_7: E_v_v_7 => I_v_v_7
   rate = 1 / kappa_inv * E_v_v_7
903. incubation_v_v_7_7: E_v_v_7_7 => I_v_v_7_7
   rate = 1 / kappa_inv * E_v_v_7_7
904. incubation_v_v_v_7: E_v_v_v_7 => I_v_v_v_7
   rate = 1 / kappa_inv * E_v_v_v_7
905. recover_v_0: I_v_0 => R_v_0
   rate = 1 / gamma_inv * I_v_0
906. recover_v_0_6: I_v_0_6 => R_v_0_6
   rate = 1 / gamma_inv * I_v_0_6
907. recover_v_0_6_7: I_v_0_6_7 => R_v_0_6_7
   rate = 1 / gamma_inv * I_v_0_6_7
908. recover_v_0_7: I_v_0_7 => R_v_0_7
   rate = 1 / gamma_inv * I_v_0_7
909. recover_v_0_7_7: I_v_0_7_7 => R_v_0_7_7
   rate = 1 / gamma_inv * I_v_0_7_7
910. recover_v_0_v_7: I_v_0_v_7 => R_v_0_v_7
   rate = 1 / gamma_inv * I_v_0_v_7
911. recover_v_1: I_v_1 => R_v_1
   rate = 1 / gamma_inv * I_v_1
912. recover_v_1_6: I_v_1_6 => R_v_1_6
   rate = 1 / gamma_inv * I_v_1_6
913. recover_v_1_6_7: I_v_1_6_7 => R_v_1_6_7
   rate = 1 / gamma_inv * I_v_1_6_7
914. recover_v_1_7: I_v_1_7 => R_v_1_7
   rate = 1 / gamma_inv * I_v_1_7
915. recover_v_1_7_7: I_v_1_7_7 => R_v_1_7_7
   rate = 1 / gamma_inv * I_v_1_7_7
916. recover_v_1_v_7: I_v_1_v_7 => R_v_1_v_7
   rate = 1 / gamma_inv * I_v_1_v_7
917. recover_v_2: I_v_2 => R_v_2
   rate = 1 / gamma_inv * I_v_2
918. recover_v_2_6: I_v_2_6 => R_v_2_6
   rate = 1 / gamma_inv * I_v_2_6
919. recover_v_2_6_7: I_v_2_6_7 => R_v_2_6_7
   rate = 1 / gamma_inv * I_v_2_6_7
920. recover_v_2_7: I_v_2_7 => R_v_2_7
   rate = 1 / gamma_inv * I_v_2_7
921. recover_v_2_7_7: I_v_2_7_7 => R_v_2_7_7
   rate = 1 / gamma_inv * I_v_2_7_7
922. recover_v_2_v_7: I_v_2_v_7 => R_v_2_v_7
   rate = 1 / gamma_inv * I_v_2_v_7
923. recover_v_3: I_v_3 => R_v_3
   rate = 1 / gamma_inv * I_v_3
924. recover_v_3_6: I_v_3_6 => R_v_3_6
   rate = 1 / gamma_inv * I_v_3_6
925. recover_v_3_6_7: I_v_3_6_7 => R_v_3_6_7
   rate = 1 / gamma_inv * I_v_3_6_7
926. recover_v_3_7: I_v_3_7 => R_v_3_7
   rate = 1 / gamma_inv * I_v_3_7
927. recover_v_3_7_7: I_v_3_7_7 => R_v_3_7_7
   rate = 1 / gamma_inv * I_v_3_7_7
928. recover_v_3_v_7: I_v_3_v_7 => R_v_3_v_7
   rate = 1 / gamma_inv * I_v_3_v_7
929. recover_v_4: I_v_4 => R_v_4
   rate = 1 / gamma_inv * I_v_4
930. recover_v_4_6: I_v_4_6 => R_v_4_6
   rate = 1 / gamma_inv * I_v_4_6
931. recover_v_4_6_7: I_v_4_6_7 => R_v_4_6_7
   rate = 1 / gamma_inv * I_v_4_6_7
932. recover_v_4_7: I_v_4_7 => R_v_4_7
   rate = 1 / gamma_inv * I_v_4_7
933. recover_v_4_7_7: I_v_4_7_7 => R_v_4_7_7
   rate = 1 / gamma_inv * I_v_4_7_7
934. recover_v_4_v_7: I_v_4_v_7 => R_v_4_v_7
   rate = 1 / gamma_inv * I_v_4_v_7
935. recover_v_5: I_v_5 => R_v_5
   rate = 1 / gamma_inv * I_v_5
936. recover_v_5_6: I_v_5_6 => R_v_5_6
   rate = 1 / gamma_inv * I_v_5_6
937. recover_v_5_6_7: I_v_5_6_7 => R_v_5_6_7
   rate = 1 / gamma_inv * I_v_5_6_7
938. recover_v_5_7: I_v_5_7 => R_v_5_7
   rate = 1 / gamma_inv * I_v_5_7
939. recover_v_5_7_7: I_v_5_7_7 => R_v_5_7_7
   rate = 1 / gamma_inv * I_v_5_7_7
940. recover_v_5_v_7: I_v_5_v_7 => R_v_5_v_7
   rate = 1 / gamma_inv * I_v_5_v_7
941. recover_v_6: I_v_6 => R_v_6
   rate = 1 / gamma_inv * I_v_6
942. recover_v_6_6: I_v_6_6 => R_v_6_6
   rate = 1 / gamma_inv * I_v_6_6
943. recover_v_6_7: I_v_6_7 => R_v_6_7
   rate = 1 / gamma_inv * I_v_6_7
944. recover_v_6_v_7: I_v_6_v_7 => R_v_6_v_7
   rate = 1 / gamma_inv * I_v_6_v_7
945. recover_v_7: I_v_7 => R_v_7
   rate = 1 / gamma_inv * I_v_7
946. recover_v_7_6: I_v_7_6 => R_v_7_6
   rate = 1 / gamma_inv * I_v_7_6
947. recover_v_7_7: I_v_7_7 => R_v_7_7
   rate = 1 / gamma_inv * I_v_7_7
948. recover_v_7_v_7: I_v_7_v_7 => R_v_7_v_7
   rate = 1 / gamma_inv * I_v_7_v_7
949. recover_v_v_6: I_v_v_6 => R_v_v_6
   rate = 1 / gamma_inv * I_v_v_6
950. recover_v_v_6_7: I_v_v_6_7 => R_v_v_6_7
   rate = 1 / gamma_inv * I_v_v_6_7
951. recover_v_v_7: I_v_v_7 => R_v_v_7
   rate = 1 / gamma_inv * I_v_v_7